Ubiquinone biosynthesis in Culex quinquefasciatus (Southern house mosquito) (Culex pungens)

Class: Cofactor biosynthesis

Member: Ubiquinone biosynthesis protein COQ4 homolog 1, mitochondrial, gene CPIJ006564, UniProt B0WH96, EC 4.1.1.130
  a 4-hydroxy-3-methoxy-5-(all-trans-polyprenyl)benzoate + H(+) = a 2-methoxy-6-(all-trans-polyprenyl)phenol + CO2 [RHEA:81179]
  Cofactors: Zn(2+)
  Location: Mitochondrion inner membrane; Peripheral membrane protein; Matrix side
  Function: Lyase that catalyzes the C1-decarboxylation of 4-hydroxy-3-methoxy-5-(all-trans-polyprenyl)benzoic acid into 2-methoxy-6-(all-trans-polyprenyl)phenol during ubiquinone biosynthesis.
  Evidence for the pathway: by sequence model
Member: Ubiquinone biosynthesis protein COQ4 homolog 2, mitochondrial, gene CPIJ019881, UniProt B0XLA4, EC 4.1.1.130
  a 4-hydroxy-3-methoxy-5-(all-trans-polyprenyl)benzoate + H(+) = a 2-methoxy-6-(all-trans-polyprenyl)phenol + CO2 [RHEA:81179]
  Cofactors: Zn(2+)
  Location: Mitochondrion inner membrane; Peripheral membrane protein; Matrix side
  Function: Lyase that catalyzes the C1-decarboxylation of 4-hydroxy-3-methoxy-5-(all-trans-polyprenyl)benzoic acid into 2-methoxy-6-(all-trans-polyprenyl)phenol during ubiquinone biosynthesis.
  Evidence for the pathway: by sequence model
